MNXR97798: D-serine transport via proton symport

Reaction: PMF [side 1] + D-serine [side 1] = PMF [side 2] + D-serine [side 2]
Mass and charge balanced. Transport between compartments.
Compounds:
- PMF (MNXM01; mnx:PMF), H, charge 1, SMILES [H+]
- D-serine (MNXM694; chebi:35247), C3H7NO3, charge 0, SMILES [NH3+][C@H](CO)C(=O)[O-]
EC numbers: 2.A.3.1.-

The same reaction in each source database:
- BiGG DSERt2 (D-serine transport via proton symport): H+ [cytosol] + D-Serine [cytosol] = H+ [extracellular] + D-Serine [extracellular]
- BiGG DSERt2pp (D-serine transport in via proton symport (periplasm)): H+ [cytosol] + D-Serine [cytosol] = H+ [periplasm] + D-Serine [periplasm]
- MetaCyc RXN0-5130 (D-serine:proton symport): H+ [outside] + D-serine [outside] <=> H+ [inside] + D-serine [inside]
- Rhea 70647: D-serine(out) + H(+)(out) = D-serine(in) + H(+)(in)
- ModelSEED rxn05649 (D-serine transport via proton symport; D-serine transport in via proton symport; D-serine transport in/out via proton symport; D-serinetransportviaprotonsymport; DSERt2r; RXN0-5130.cp; serine:proton symport): H+ [outside] + D-Serine [outside] = H+ [inside] + D-Serine [inside]
- ModelSEED rxn08372 (RXN0-5130.cp; D-serine transport in via proton symport; D-serine transport in/out via proton symport; D-serine transport via proton symport; D-serinetransportviaprotonsymport; serine:proton symport): H+ [outside] + D-Serine [outside] = H+ [inside] + D-Serine [inside]
- VMH DSERt2r: h [extracellular] + D-serine [extracellular] => h [cytosol] + D-serine [cytosol]
- VMH DSERt2rpp: h [periplasm] + D-serine [periplasm] => h [cytosol] + D-serine [cytosol]
